7,8-dihydroneopterin triphosphate biosynthesis in Rhodopseudomonas palustris (strain ATCC BAA-98 / CGA009)

Class: Cofactor biosynthesis

Sub-pathway: 7,8-dihydroneopterin triphosphate from GTP
Step 1 of 1: GTP cyclohydrolase 1, gene folE (RPA3391), UniProt Q6N4E7, EC 3.5.4.16
  GTP + H2O = 7,8-dihydroneopterin 3'-triphosphate + formate + H(+) [RHEA:17473]
  Evidence for the pathway: by sequence model
